Pathway figure: Vitamin D protects against MAFLD by reprogramming macrophages and regulating lipid metabolism, ferroptosis, and inflammation
Paper: Precision nutrition for NAFLD: a mechanistic rationale for targeting the cytokine landscape. Amin Ullah, et al. Front Cell Dev Biol. 2026 Apr 01;14(NA). PMC13079653, F2
Automatic matches of the figure's words to Homo sapiens gene names (unchecked): VDR, MRC1, ARG1, CCL5, NCOA4, PPARA, FAS, CD36, LPL

Caption: Vitamin D protects against MAFLD by reprogramming macrophages and regulating lipid metabolism, ferroptosis, and inflammation. (A) Mechanism of vitamin D receptor (VDR) agonist action in hepatic macrophages. A high-fat diet activates liver macrophages (Kupffer cells), promoting pro-inflammatory signaling through the NF-κB pathway. This leads to the secretion of cytokines (IL-1β, IL-6, TNF-α) and chemokines (MCP-1/CCL2, CCL5), which drive hepatic inflammation, steatosis, and insulin resistance (IR). Treatment with the VDR agonist calcipotriol promotes the formation of an activated VDR/retinoid X receptor (RXR) complex. This complex suppresses the NF-κB pathway, inhibiting macrophage activation. Consequently, the macrophage is reprogrammed to an anti-inflammatory state, secreting factors like Arg1 and Mrc1, which resolve inflammation, reduce steatosis, and restore insulin sensitivity to promote a healthy liver. (B) Vitamin D alleviates MAFLD by targeting lipid metabolism, ferroptosis, and inflammation. In HFD-fed mice and PA-treated HepG2 cells, Vitamin D supplementation improves lipid homeostasis (modulating CPT-1, PPARα, FAS, PPARγ, CD36, LPL), inhibits ferroptosis (restoring iron balance via TFR1, Ferritin, NCOA4, and reducing lipid peroxidation), and suppresses pro-inflammatory cytokines (TNF-α, IL-1β, IL-6). These coordinated actions reduce hepatic steatosis and improve liver function
